Abietal (cpd08685) in ModelSEED biochemistry

formula C20H30O, charge 0, mass 286.0; SMILES CC(C)C1=CC2=CC[C@@H]3[C@](C)(CCC[C@@]3(C)C=O)[C@H]2CC1; InChIKey HOFSYSONRIGEAC-LWYYNNOASA-N

Synonyms: (1R,4aR,4bR,10aR)-7-isopropyl-1,4a-dimethyl-1,2,3,4,4a,4b,5,6,10,10a-decahydrophenanthrene-1-carbaldehyde; Abietaldehyde; Abietinal; abieta-7,13-dien-18-al; abieta-7,13-diene-18-al; abietadienal; abietaldehyde; abietinal

KEGG C11887; MetaCyc CPD-8693; ChEBI 29509

Formed in:
- Abietol => 2 H+ + Abietal (rxn04227, EC 1.14.13.109)
- abietadiene-diol <=> H2O + Abietal (rxn24968)
- NADP + 1-eicosanol => NADPH + 11 H+ + Abietal (rxn36105, EC 1.1.1.71)
- NAD + 1-eicosanol => NADH + 11 H+ + Abietal (rxn36106, EC 1.1.1.71)
- NADP + Abietol <=> NADPH + H+ + Abietal (rxn36224, EC 1.1.1.71)
- NAD + Abietol <=> NADH + H+ + Abietal (rxn36225, EC 1.1.1.71)
- NADP + levopimaradienol <=> NADPH + H+ + Abietal (rxn36236, EC 1.1.1.71)
- NAD + levopimaradienol <=> NADH + H+ + Abietal (rxn36237, EC 1.1.1.71)
- NADP + neoabietadienol <=> NADPH + H+ + Abietal (rxn36238, EC 1.1.1.71)
- NAD + neoabietadienol <=> NADH + H+ + Abietal (rxn36239, EC 1.1.1.71)
- NADP + Palustradienol <=> NADPH + H+ + Abietal (rxn36240, EC 1.1.1.71)
- NAD + Palustradienol <=> NADH + H+ + Abietal (rxn36241, EC 1.1.1.71)
- NADP + Isopimaradienol => NADPH + H+ + Abietal (rxn36244, EC 1.1.1.71)
- NAD + Isopimaradienol => NADH + H+ + Abietal (rxn36245, EC 1.1.1.71)
- NADPH + 2 H+ + (5Z,7E,9E,14Z,17Z)-Eicosapentaenoate => H2O + NADP + Abietal (rxn36335, EC 1.2.1.5)
- NADH + 2 H+ + (5Z,7E,9E,14Z,17Z)-Eicosapentaenoate => H2O + NAD + Abietal (rxn36336, EC 1.2.1.5)
- NADPH + 2 H+ + Eicosapentaenoic acid => H2O + NADP + Abietal (rxn36349, EC 1.2.1.5)
- NADH + 2 H+ + Eicosapentaenoic acid => H2O + NAD + Abietal (rxn36350, EC 1.2.1.5)
- NADPH + Arachidic acid => H2O + NADP + 8 H+ + Abietal (rxn36363, EC 1.2.1.5)
- NADH + Arachidic acid => H2O + NAD + 8 H+ + Abietal (rxn36364, EC 1.2.1.5)
- NADPH + Arachidonate => H2O + NADP + Abietal (rxn36377, EC 1.2.1.5)
- NADH + Arachidonate => H2O + NAD + Abietal (rxn36378, EC 1.2.1.5)
- NADPH + Icosenoic acid => H2O + NADP + 6 H+ + Abietal (rxn36416, EC 1.2.1.5)
- NADH + Icosenoic acid => H2O + NAD + 6 H+ + Abietal (rxn36417, EC 1.2.1.5)
- NADPH + 8,11,14-Icosatrienoate => H2O + NADP + 2 H+ + Abietal (rxn36564, EC 1.2.1.5)
- NADH + 8,11,14-Icosatrienoate => H2O + NAD + 2 H+ + Abietal (rxn36565, EC 1.2.1.5)
- NADPH + eicosatetraenoate => H2O + NADP + Abietal (rxn36576, EC 1.2.1.5)
- NADH + eicosatetraenoate => H2O + NAD + Abietal (rxn36577, EC 1.2.1.5)
- NADPH + 11Z, 13Z-eicosadienoate => H2O + NADP + 4 H+ + Abietal (rxn36593, EC 1.2.1.5)
- NADH + 11Z, 13Z-eicosadienoate => H2O + NAD + 4 H+ + Abietal (rxn36594, EC 1.2.1.5)
- NADPH + 11E, 13E-eicosadienoate => H2O + NADP + 4 H+ + Abietal (rxn36595, EC 1.2.1.5)
- NADH + 11E, 13E-eicosadienoate => H2O + NAD + 4 H+ + Abietal (rxn36596, EC 1.2.1.5)
- NADPH + (11Z,13E)-eicosadienoate => H2O + NADP + 4 H+ + Abietal (rxn36597, EC 1.2.1.5)
- NADH + (11Z,13E)-eicosadienoate => H2O + NAD + 4 H+ + Abietal (rxn36598, EC 1.2.1.5)
- NADPH + (11E,13Z)-eicosadienoate => H2O + NADP + 4 H+ + Abietal (rxn36599, EC 1.2.1.5)
- NADH + (11E,13Z)-eicosadienoate => H2O + NAD + 4 H+ + Abietal (rxn36600, EC 1.2.1.5)
- NADP + Phytol => NADPH + 9 H+ + Abietal (rxn39029, EC 1.1.1.71)
- NAD + Phytol => NADH + 9 H+ + Abietal (rxn39030, EC 1.1.1.71)
- NADPH + O2 + H+ + Abietol => 2 H2O + NADP + Abietal (rxn39689)
- Abieta-7,13-dien-18,18-diol <=> H2O + Abietal (rxn39993)
Consumed in:
- Abietal => Abietate (rxn04230, EC 1.2.1.74)
- NADPH + O2 + Abietal => H2O + NADP + Abietate (rxn24969, EC 1.14.13.-)
- NADPH + Abietal => NADP + H+ + dehydroabietadienol (rxn36242, EC 1.1.1.71)
- NADH + Abietal => NAD + H+ + dehydroabietadienol (rxn36243, EC 1.1.1.71)
- H2O + NAD + Abietal => NADH + 2 H+ + Abietate (rxn39690, EC 1.2.1.74)
- O2 + Abietal + Reduced flavin <=> H2O + 2 H+ + Abietate + Flavin (rxn44228)
- O2 + Abietal + reduced [NADPH--hemoprotein reductase] <=> H2O + 2 H+ + Abietate + oxidized [NADPH--hemoprotein reductase] (rxn54184)